Reaction: 3-hydroxy-L-kynurenine (MNXM728564) [side 1] = 3-hydroxy-L-kynurenine (MNXM728564) [side 2]
Mass and charge balanced. Transport between compartments.

The same reaction in each source database:
- BiGG: 3 Hydroxy L kynurenine C10H12N2O4 [model boundary] = 3 Hydroxy L kynurenine C10H12N2O4 [extracellular]

Names: Exchange

Source identifiers: BiGG EX_hLkynr_e
MetaNetX MNXR156811
